Relations between molecules in a Homo sapiens pathway from Biofactoid.
The pairs below are inferred automatically from reactions and complexes. Any citations are for those, not for the pair itself.

- Found in complexes with one another: PRMT3, RPS2.
- Found in complexes with one another: RPS2, ZNF277.

Genes (3): PRMT3, RPS2, ZNF277

Pathway: The 40S ribosomal protein uS5 (RPS2) assembles into an extraribosomal complex with human ZNF277 that competes with the PRMT3-uS5 interaction.